DHRS4 (Homo sapiens): relations recorded in Comparative Toxicogenomics Database
This database curates links between chemicals and genes. Its gene-to-gene pairs are inferred by rule, often only because both genes are linked to the same chemical, so the cited papers may not show a direct effect.

DHRS4 is affected by 4,4'-sulfonyldiphenol [PMID 34186270]; Arsenic [PMID 25304211]; Bisphenol B [PMID 34186270]; CGP 52608 [PMID 28238834]; N(alpha)-methyl-L-tryptophan [PMID 31054353]; Selenium [PMID 19244175]; Vitamin E [PMID 19244175]; aflatoxin B1 [PMID 27153756]; all-trans-retinoic acid [PMID 33167477]; atrazine [PMID 22378314]; bisphenol A [PMID 34186270]; copper(II) sulfate [PMID 19549813]; crocidolite asbestos [PMID 29523930]; doxorubicin [PMID 29803840]; hydrogen peroxide [PMID 21179406]; sunitinib [PMID 31533062]; testosterone enanthate [PMID 17440010].
DHRS4 is in a complex with RORA.